# Testosterone signalling
Organism: Homo sapiens
Source: CellChatDB v2

Ligand -> receptor pairs (+ joins subunits):
- Testosterone (made or released through AKR1D1) -> AR (non-protein signaling)
- Testosterone (made or released through HSD17B12) -> AR (non-protein signaling)
- Testosterone (made or released through HSD17B3) -> AR (non-protein signaling)

Ligand-side genes: AKR1D1 (Aldo-keto reductase family 1 member D1); HSD17B12 (Very-long-chain 3-oxoacyl-CoA reductase); HSD17B3 (17-beta-hydroxysteroid dehydrogenase type 3)
Receptor genes: AR (Androgen receptor)